Participants:
- L-lysyl-[protein]: GENERIC:9752; reactive part L-lysine residue (CHEBI:29969)
- S-adenosyl-L-methionine [S-adenosyl-L-methionine zwitterion]: CHEBI:59789; formula C15H23N6O5S, charge 1; SMILES C[S+](CC[C@H]([NH3+])C(=O)[O-])C[C@H]1O[C@@H](n2cnc3c(N)ncnc32)[C@H](O)[C@@H]1O
- N(6)-methyl-L-lysyl-[protein]: GENERIC:13053; reactive part N(6)-methyl-L-lysine residue (CHEBI:61929)
- S-adenosyl-L-homocysteine [S-adenosyl-L-homocysteine zwitterion]: CHEBI:57856; formula C14H20N6O5S, charge 0; SMILES Nc1ncnc2c1ncn2[C@@H]1O[C@H](CSCC[C@H]([NH3+])C(=O)[O-])[C@@H](O)[C@H]1O
- H(+) [hydron]: CHEBI:15378; formula H, charge 1; SMILES [H+]
Reaction SMILES (left to right): *N[C@@H](CCCC[NH3+])C(*)=O.C[S+](CC[C@H]([NH3+])C(=O)[O-])C[C@H]1O[C@@H](N2C=NC3=C2N=CN=C3N)[C@H](O)[C@@H]1O>>*N[C@@H](CCCC[NH2+]C)C(*)=O.NC1=NC=NC2=C1N=CN2[C@@H]1O[C@H](CSCC[C@H]([NH3+])C(=O)[O-])[C@@H](O)[C@H]1O.[H+]
Status: approved, chemically balanced.

Enzymes curated in Swiss-Prot (61 proteins, 16 organisms):
- Homo sapiens (Human): EEF1AKMT4, EEF1A lysine methyltransferase 4 (P0DPD7; experimental; PMID:28520920); METTL21C, Protein-lysine methyltransferase METTL21C (Q5VZV1; physiological direction left-to-right; experimental; PMID:32611769); SMYD4, Protein-lysine N-methyltransferase SMYD4 (Q8IYR2; experimental; PMID:38438251); METTL13, eEF1A lysine and N-terminal methyltransferase (Q8N6R0; physiological direction left-to-right; experimental; PMID:30143613, PMID:30612740); SETD6, N-lysine methyltransferase SETD6 (Q8TBK2; physiological direction left-to-right; experimental; PMID:21131967, PMID:21515635, PMID:23324626, PMID:30189201); SETD7, Histone-lysine N-methyltransferase SETD7 (Q8WTS6; physiological direction left-to-right; experimental; PMID:15099517, PMID:15525938, PMID:16415881, PMID:27146893); EEF1AKMT3, EEF1A lysine methyltransferase 3 (Q96AZ1; physiological direction left-to-right; experimental; PMID:28108655, PMID:28663172); SETD2, Histone-lysine N-methyltransferase SETD2 (Q9BYW2; experimental; PMID:23043551, PMID:28753426); KMT5A, N-lysine methyltransferase KMT5A (Q9NQR1; curator inference; PMID:17707234); PRDM9, Histone-lysine N-methyltransferase PRDM9 (Q9NQV7; physiological direction left-to-right; by similarity); SMYD2, N-lysine methyltransferase SMYD2 (Q9NRG4; experimental; PMID:18065756, PMID:21782458, PMID:21880715); SETD4, SET domain-containing protein 4 (Q9NVD3; experimental; PMID:35545041, PMID:37926288)
- Mus musculus (Mouse): Eef1akmt3, EEF1A lysine methyltransferase 3 (D3YWP0; physiological direction left-to-right; by similarity); Setd2, Histone-lysine N-methyltransferase SETD2 (E9Q5F9; by similarity); Eef1akmt4, EEF1A lysine methyltransferase 4 (P0DPE0; by similarity); Setd4, SET domain-containing protein 4 (P58467; by similarity); Kmt5a, N-lysine methyltransferase KMT5A (Q2YDW7; by similarity); Mettl21c, Protein-lysine methyltransferase METTL21C (Q8BLU2; physiological direction left-to-right; by similarity); Smyd4, Protein-lysine N-methyltransferase SMYD4 (Q8BTK5; by similarity); Smyd2, N-lysine methyltransferase SMYD2 (Q8R5A0; by similarity); Setd7, Histone-lysine N-methyltransferase SETD7 (Q8VHL1; physiological direction left-to-right; experimental; PMID:35210392); Mettl13, eEF1A lysine and N-terminal methyltransferase (Q91YR5; by similarity); Prdm9, Histone-lysine N-methyltransferase PRDM9 (Q96EQ9; physiological direction left-to-right; experimental; PMID:28126738); Setd6, N-lysine methyltransferase SETD6 (Q9CWY3; physiological direction left-to-right; by similarity)
- Saccharolobus islandicus (strain REY15A) (Sulfolobus islandicus): SiRe_1449, Protein-lysine N-methyltransferase (F0NBH8; experimental; PMID:23086207)
- Saccharomyces cerevisiae (strain ATCC 204508 / S288c) (Baker's yeast): EFM4, Protein-lysine N-methyltransferase EFM4 (P40516; experimental; PMID:38199565); RKM5, Ribosomal lysine N-methyltransferase 5 (Q12367; physiological direction left-to-right; experimental; PMID:21460220)
- Schizosaccharomyces pombe (strain 972 / ATCC 24843) (Fission yeast): clr4, Histone-lysine N-methyltransferase, H3 lysine-9 specific (O60016; experimental; PMID:28143796); rib2, Bifunctional protein rib2 (P87241; physiological direction left-to-right; by similarity)
- Bos taurus (Bovine): EEF1AKMT3, EEF1A lysine methyltransferase 3 (A4FV98; physiological direction left-to-right; by similarity); METTL13, eEF1A lysine and N-terminal methyltransferase (A5PK19; by similarity); METTL21C, Protein-lysine methyltransferase METTL21C (A6QP81; physiological direction left-to-right; by similarity); SETD6, N-lysine methyltransferase SETD6 (E1BI64; physiological direction left-to-right; by similarity); EEF1AKMT4, EEF1A lysine methyltransferase 4 (P0DPE1; by similarity); SMYD2, N-lysine methyltransferase SMYD2 (Q0P585; by similarity); KMT5A, N-lysine methyltransferase KMT5A (Q2YDJ8; by similarity)
- Danio rerio (Zebrafish) (Brachydanio rerio): mettl13, eEF1A lysine and N-terminal methyltransferase (A5WVX1; by similarity); kmt5aa, N-lysine methyltransferase KMT5A-A (Q071E0; by similarity); smyd4, Protein-lysine N-methyltransferase SMYD4 (Q08C84; by similarity); smyd2a, N-lysine methyltransferase SMYD2-A (Q5BJI7; by similarity); smyd2b, N-lysine methyltransferase SMYD2-B (Q5RGL7; by similarity); setd7, Histone-lysine N-methyltransferase SETD7 (Q6DHG0; physiological direction left-to-right; by similarity); prdm9, Histone-lysine N-methyltransferase PRDM9 (Q6P2A1; physiological direction left-to-right; by similarity)
- Drosophila melanogaster (Fruit fly): CG2614, eEF1A lysine and N-terminal methyltransferase homolog (Q9VIK9; by similarity)
- Drosophila pseudoobscura pseudoobscura (Fruit fly): GA15401, eEF1A lysine and N-terminal methyltransferase homolog (Q29LW1; by similarity)
- Gallus gallus (Chicken): SMYD2, N-lysine methyltransferase SMYD2 (E1C5V0; by similarity); SMYD4, Protein-lysine N-methyltransferase SMYD4 (Q5F3V0; by similarity)
- Halocynthia roretzi (Sea squirt) (Cynthia roretzi): setd7, Histone-lysine N-methyltransferase SETD7 (Q7Z0G7; physiological direction left-to-right; by similarity)
- Pongo abelii (Sumatran orangutan) (Pongo pygmaeus abelii): SMYD4, Protein-lysine N-methyltransferase SMYD4 (Q5R5X9; by similarity)
- Rattus norvegicus (Rat): Setd6, N-lysine methyltransferase SETD6 (D3ZSK5; physiological direction left-to-right; by similarity); Prdm9, Histone-lysine N-methyltransferase PRDM9 (P0C6Y7; physiological direction left-to-right; by similarity); Smyd2, N-lysine methyltransferase SMYD2 (Q7M6Z3; by similarity)
- Sus scrofa (Pig): SMYD2, N-lysine methyltransferase SMYD2 (C3RZA1; by similarity)
- Xenopus laevis (African clawed frog): kmt5a-a, N-lysine methyltransferase KMT5A-A (Q08AY6; by similarity); kmt5a-b, N-lysine methyltransferase KMT5A-B (Q498E6; by similarity); smyd2-b, N-lysine methyltransferase SMYD2-B (Q6GN68; by similarity); mettl13, eEF1A lysine and N-terminal methyltransferase (Q6NTR1; by similarity); smyd2-a, N-lysine methyltransferase SMYD2-A (Q7ZXV5; by similarity)
- Xenopus tropicalis (Western clawed frog) (Silurana tropicalis): kmt5a, N-lysine methyltransferase KMT5A (Q0V9E9; by similarity); eef1akmt3, EEF1A lysine methyltransferase 3 (Q28IN4; physiological direction left-to-right; by similarity); setd7, Histone-lysine N-methyltransferase SETD7 (Q4QQN5; physiological direction left-to-right; by similarity)

Literature: PMID:27518565, PMID:23086207, PMID:30143613

These participants make up RHEA:51736: L-lysyl-[protein] + S-adenosyl-L-methionine = N(6)-methyl-L-lysyl-[protein] + S-adenosyl-L-homocysteine + H(+)
Gene Ontology function: GO:0016279 protein-lysine N-methyltransferase activity
Cross-references: KEGG R03875
Comment: RHEA:51736 part of RHEA:54192
General form of 4 reaction(s):
- L-lysyl-[histone] + S-adenosyl-L-methionine = N(6)-methyl-L-lysyl-[histone] + S-adenosyl-L-homocysteine + H(+) (RHEA:10024)
- [calmodulin]-L-lysine + S-adenosyl-L-methionine = [calmodulin]-N(6)-methyl-L-lysine + S-adenosyl-L-homocysteine + H(+) (RHEA:21556)
- L-lysyl-[cytochrome c] + S-adenosyl-L-methionine = N(6)-methyl-L-lysyl-[cytochrome c] + S-adenosyl-L-homocysteine + H(+) (RHEA:24312)
- L-lysyl-[citrate synthase] + S-adenosyl-L-methionine = N(6)-methyl-L-lysyl-[citrate synthase] + S-adenosyl-L-homocysteine + H(+) (RHEA:55544)
